Type: phenotype
Organism: Homo sapiens

Curated causal relations that act on it:
- DLX5 (Homeobox protein DLX-5) up-regulates [this phenotype] (indirect).
  Evidence (PMID 12000792; Mus musculus): In conclusion, Dlx5 and Dlx6 are dynamic regulators of mammalian development, which are absolutely required for proper craniofacial and skeletal development and which display overlapping genetic functions in all tissues in which they are expressed. In addition, they appear to act as essential regulators of chondrogenesis and osteogenesis.
- RUNX2 (Runt-related transcription factor 2) up-regulates [this phenotype] (indirect).
  Evidence (PMID 9182762; Mus musculus): Osf2/cbfa1 as an osteoblast-specific transcription factor and as a regulator of osteoblast differentiation
- SP7 (Transcription factor Sp7) up-regulates [this phenotype] (indirect).
  Evidence (PMID 11792318; Mus musculus): Our results established that the novel transcription factor Osx is required for osteoblast differentiation and hence for bone formation.

Regulated entity: Osteoblast_differentiation
Identifier: SIGNOR-PH9